MNXR121295: alpha-D-ribose 1-methylphosphonate 5-triphosphate diphosphatase

Reaction: diphosphate (MNXM11) + alpha-D-ribose-1-(2-N-acetamidomethylphosphonate) 5-phosphate (MNXM164513) + H(+) (MNXM1) = alpha-D-ribose 1-(acetamidomethylphosphonate) 5-triphosphate (MNXM164514) + H2O (WATER)
Mass and charge balanced.
EC numbers: 3.6.1.63 (alpha-D-ribose 1-methylphosphonate 5-triphosphate diphosphatase)

The same reaction in each source database:
- MetaCyc RXN-17955: alpha-D-ribose 1-(acetamidomethylphosphonate) 5-triphosphate + H2O => alpha-D-ribose-1-(2-N-acetamidomethylphosphonate) 5-phosphate + diphosphate + H+
- ModelSEED rxn41248: H2O + 5-triphospho-alpha-D-ribosyl-1-(2-N-acetamidomethylphosphonate) = PPi + 2 H+ + 1-(2-N-acetamidomethylphosphonato) 5-phospho-alpha-D-ribose
